IL12B
Type: protein
Organism: Homo sapiens
Identifier: P29460
Protein name: Interleukin-12 subunit beta

Curated causal relations that act on it:
1. IL12A (Interleukin-12 subunit alpha) up-regulates IL12B by binding.
  Evidence (PMID 7527811; Homo sapiens): However, a proper conformation required for high affinity binding is achieved only when p40 is associated with a p35 subunit or another p40 subunit. When p40 is associated with a p35 subunit, the heterodimer acts as an agonist mediating biologic activity. However, when p40 associates with another p40, the homodimer behaves as an antagonist in vitro
2. STAT1 (Signal transducer and activator of transcription 1-alpha/beta) increases the expression of IL12B by transcriptional regulation (indirect).
  Evidence (PMID 19029990; Homo sapiens, macrophage): STAT1 binds as a homodimer to cis elements known as gammaactivated sequences in the promoters of the genes encoding NOS2, the MHC class II transactivator (CIITA) and IL-12, among others.